RHEA:19841: formylmethanofuran dehydrogenase

Enzyme classification: EC 1.2.7.12, formylmethanofuran dehydrogenase
Equation: N-formylmethanofuran + 2 oxidized [2Fe-2S]-[ferredoxin] + H2O = methanofuran + 2 reduced [2Fe-2S]-[ferredoxin] + CO2 + H(+)
Left side:
- N-formylmethanofuran [N-formylmethanofuran(5−)]: CHEBI:57727; formula C35H39N4O16, charge -5; SMILES O=CNCc1cc(COc2ccc(CCNC(=O)CC[C@H](NC(=O)CC[C@H](NC(=O)CC[C@H](C(=O)[O-])[C@@H](CCC(=O)[O-])C(=O)[O-])C(=O)[O-])C(=O)[O-])cc2)co1
- H2O [water]: CHEBI:15377; formula H2O, charge 0; SMILES O
- 2 x oxidized [2Fe-2S]-[ferredoxin]: GENERIC:10000; reactive part [2Fe-2S](2+) (CHEBI:33737)
Right side:
- methanofuran [methanofuranate(4−)]: CHEBI:58151; formula C34H40N4O15, charge -4; SMILES [NH3+]Cc1cc(COc2ccc(CCNC(=O)CC[C@H](NC(=O)CC[C@H](NC(=O)CC[C@H](C(=O)[O-])[C@@H](CCC(=O)[O-])C(=O)[O-])C(=O)[O-])C(=O)[O-])cc2)co1
- CO2 [carbon dioxide]: CHEBI:16526; formula CO2, charge 0; SMILES O=C=O
- H(+) [hydron]: CHEBI:15378; formula H, charge 1; SMILES [H+]
- 2 x reduced [2Fe-2S]-[ferredoxin]: GENERIC:10001; reactive part [2Fe-2S](1+) (CHEBI:33738)
Reaction SMILES (left to right): O=CNCC1=CC(COC2=CC=C(CCNC(=O)CC[C@H](NC(=O)CC[C@H](NC(=O)CC[C@H](C(=O)[O-])[C@@H](CCC(=O)[O-])C(=O)[O-])C(=O)[O-])C(=O)[O-])C=C2)=CO1.S1[Fe+]S[Fe+]1.S1[Fe+]S[Fe+]1.[H]O[H]>>[NH3+]CC1=CC(COC2=CC=C(CCNC(=O)CC[C@H](NC(=O)CC[C@H](NC(=O)CC[C@H](C(=O)[O-])[C@@H](CCC(=O)[O-])C(=O)[O-])C(=O)[O-])C(=O)[O-])C=C2)=CO1.S1[Fe]S[Fe+]1.S1[Fe]S[Fe+]1.O=C=O.[H+]
Status: approved, chemically balanced.
Gene Ontology function: GO:0018493 formylmethanofuran dehydrogenase activity
Cross-references: MetaCyc FORMYLMETHANOFURAN-DEHYDROGENASE-RXN; KEGG R03015

Enzymes curated in Swiss-Prot (13 proteins, 8 organisms):
- Methanosarcina barkeri (strain Fusaro / DSM 804): fmdC, Molybdenum-containing formylmethanofuran dehydrogenase 1 subunit C (Q48943; experimental; PMID:8125106)
- Methanocaldococcus jannaschii (strain ATCC 43067 / DSM 2661 / JAL-1 / JCM 10045 / NBRC 100440) (Methanococcus jannaschii): fwdB, Tungsten-containing formylmethanofuran dehydrogenase 2 subunit B (P61154; by similarity); fwdC, Tungsten-containing formylmethanofuran dehydrogenase 2 subunit C (Q58571; by similarity)
- Methanococcus maripaludis (Methanococcus deltae): fwdC, Tungsten-containing formylmethanofuran dehydrogenase 2 subunit C (P0CW42; by similarity)
- Methanococcus maripaludis (strain DSM 14266 / JCM 13030 / NBRC 101832 / S2 / LL): fwdC, Tungsten-containing formylmethanofuran dehydrogenase 2 subunit C (P0CW43; by similarity); fwdB, Tungsten-containing formylmethanofuran dehydrogenase 2 subunit B (Q6LWL8; by similarity)
- Methanopyrus kandleri (strain AV19 / DSM 6324 / JCM 9639 / NBRC 100938): fwdG, Tungsten-containing formylmethanofuran dehydrogenase 2 subunit G (Q49611; by similarity)
- Methanothermobacter marburgensis (strain ATCC BAA-927 / DSM 2133 / JCM 14651 / NBRC 100331 / OCM 82 / Marburg) (Methanobacterium thermoautotrophicum): fmdC, Molybdenum-containing formylmethanofuran dehydrogenase 1 subunit C (P61937; by similarity); fwdC, Tungsten-containing formylmethanofuran dehydrogenase 2 subunit C (Q59579; by similarity)
- Methanothermobacter thermautotrophicus (strain ATCC 29096 / DSM 1053 / JCM 10044 / NBRC 100330 / Delta H) (Methanobacterium thermoautotrophicum): fmdC, Molybdenum-containing formylmethanofuran dehydrogenase 1 subunit C (O27002; by similarity); fwdC, Tungsten-containing formylmethanofuran dehydrogenase 2 subunit C (O27600; by similarity)
- Methanothermobacter wolfeii (Methanobacterium wolfei): fwdC, Tungsten-containing formylmethanofuran dehydrogenase 2 subunit C (O74031; by similarity); fmdC, Molybdenum-containing formylmethanofuran dehydrogenase 1 subunit C (P61938; by similarity)

Literature: PMID:8161283, PMID:9342247, PMID:8125106, PMID:2125267
